Caption: Effect of prenylation inhibition on receptor tyrosine kinase (RTK) pathway. Distinct classes of prenylation inhibitors act on different levels of the mevalonate pathway. Statins and N-bisphosphonates shut down farnesyl-PP synthesis, leading to—besides inhibition of prenylation—depletion of dolichols and cholesterol. Dolichols are involved in N-glycolysation that is essential for proper ligand binding of certain RTKs, like EGFR. Cholesterol is a major compound of lipid rafts, specific microdomains of the plasma membrane functioning as signalization hubs in many major signaling pathways (e.g., EGFR and HER2). Prenylation inhibition concerns many major cellular process, like proliferation, survival, migration (K-Ras, Rheb Rho), vesicular transport, and autophagy (Rab). Interference with this metabolic pathway likely leads to pleiotropic effects
Paper: K-Ras prenylation as a potential anticancer target. Marcell Baranyi, et al. Cancer Metastasis Rev. 2020;39(4):1127-1141. PMC7680335, F2
Pathway figure: Effect of prenylation inhibition on receptor tyrosine kinase (RTK) pathway
